DNA Damage Bypass

Organism: Homo sapiens
Source: Reactome R-HSA-73893; GO: translesion synthesis (GO:0019985)

In addition to various processes for removing lesions from the DNA, cells have developed specific mechanisms for tolerating unrepaired damage during the replication of the genome. These mechanisms are collectively called DNA damage bypass pathways. The Y family of DNA polymerases plays a key role in DNA damage bypass.
Y family DNA polymerases, REV1, POLH (DNA polymerase eta), POLK (DNA polymerase kappa) and POLI (DNA polymerase iota), as well as the DNA polymerase zeta (POLZ) complex composed of REV3L and MAD2L2, are able to carry out translesion DNA synthesis (TLS) or replicative bypass of damaged bases opposite to template lesions that arrest high fidelity, highly processive replicative DNA polymerase complexes delta (POLD) and epsilon (POLE). REV1, POLH, POLK, POLI and POLZ lack 3'->5' exonuclease activity and exhibit low fidelity and weak processivity. The best established TLS mechanisms are annotated here. TLS details that require substantial experimental clarification have been omitted. For recent and past reviews of this topic, please refer to Lehmann 2000, Friedberg et al. 2001, Zhu and Zhang 2003, Takata and Wood 2009, Ulrich 2011, Saugar et al. 2014.
PMID: 10925197, 21605556, 11595180, 25038291, 12800216, 19225445

Parent pathway: DNA Repair
Contains the pathways:
- Translesion synthesis by Y family DNA polymerases bypasses lesions on DNA template
- Recognition of DNA damage by PCNA-containing replication complex

Participating genes (sub-pathways included) (48): CUL4A, CUL4B, DDB1, DTL, ISG15, MAD2L2, NPLOC4, PCLAF, PCNA, POLD1, POLD2, POLD3, POLD4, POLE, POLE2, POLE3, POLE4, POLH, POLI, POLK, RAD18, RBX1, RCHY1, REV1, REV3L, RFC1, RFC2, RFC3, RFC4, RFC5, RPA1, RPA2, RPA3, RPS27A, SPRTN, TRIM25, UBA52, UBA7, UBB, UBC, UBE2B, UBE2L6, UFD1, USP1, USP10, USP43, VCP, WDR48